MNXR118261: 4alpha-methyl-cholesta-8-enol 4- monooxygenase

Reaction: 4alpha-carboxy-5alpha-cholest-8-ene-3beta-ol + 6 an oxidized b-type cytochrome + 4 H2O = 6 a reduced b-type cytochrome + 3 O2 + 4alpha-methyl-5alpha-cholest-8-en-3beta-ol
Not balanced or not checked.
EC numbers: 1.14.18.9 (4alpha-methylsterol monooxygenase)

The same reaction in each source database:
- MetaCyc RXN-13710 (4alpha-methyl-cholesta-8-enol 4- monooxygenase): 4alpha-methyl-5alpha-cholesta-8-en-3-ol + 3 dioxygen + 6 a ferrocytochrome b5 + 5 H+ => 4alpha-carboxy-5alpha-cholesta-8-en-3beta-ol + 6 a ferricytochrome b5 + 4 H2O
